DILI-associated HLH and therapeutic role of ruxolitinib
Case Report: Hemophagocytic lymphohistiocytosis masquerading as drug-induced liver injury: successful treatment with low-dose ruxolitinib and glucocorticoids. Yang Dai, et al. Front Immunol. 2026 May 28;17(NA). PMC13253416, F3

Proposed mechanism of DILI-associated HLH and therapeutic role of ruxolitinib. Drug exposure leads to hepatocellular injury, resulting in the release of damage-associated molecular patterns, which activate innate immune responses, including Kupffer cells and other macrophages. This activation promotes T-cell-mediated immune responses and triggers a cytokine cascade characterized by increased levels of interferon-γ, interleukin-6, and other proinflammatory mediators. In genetically susceptible individuals (e.g., NLRP3 or DOCK8 variants), dysregulated immune responses may further amplify cytokine signaling, leading to uncontrolled macrophage activation and the development of HLH. Ruxolitinib inhibits the JAK-STAT signaling pathway downstream of multiple cytokine receptors, thereby attenuating the cytokine storm and controlling hyperinflammation, while potentially avoiding additional hepatic injury associated with cytotoxic therapies
